MNXR149900: plasmenylethanolamine ethanolamine phosphohydrolase

Reaction: phosphoethanolamine + H(+) + 1-O-(1Z)-alkenyl-2-acylglycerol = O-1-Alk-1-enyl-2-acyl-sn-glycero-3-phosphoethanolamine + H2O
Mass and charge balanced.
Compounds:
- phosphoethanolamine (MNXM187; chebi:58190), C2H7NO4P, charge -1, SMILES [NH3+]CCOP(=O)([O-])[O-]
- H(+) (MNXM1; mnx:PROTON), H, charge 1, SMILES [H+]
- 1-O-(1Z)-alkenyl-2-acylglycerol (MNXM730376; chebi:77305), C6H8O4*2, charge 0, SMILES [*]/C=C\OCC(CO)OC([*])=O
- O-1-Alk-1-enyl-2-acyl-sn-glycero-3-phosphoethanolamine (MNXM728258; keggC:C04756), C8H14NO7P*2, charge 0, SMILES [*]/C=C\OCC(COP(=O)(O)OCCN)OC([*])=O
- H2O (WATER; mnx:WATER), H2O, charge 0, SMILES [H]O[H]
EC numbers: 3.1.4.3 (phospholipase C)

The same reaction in each source database:
- KEGG R07381 (plasmenylethanolamine ethanolamine phosphohydrolase): O-1-Alk-1-enyl-2-acyl-sn-glycero-3-phosphoethanolamine + H2O <=> 1-Alkenyl-2-acylglycerol + Ethanolamine phosphate
- ModelSEED rxn07258 (Plasmenylethanolamine ethanolamine phosphohydrolase; R07381; R_Plasmenylethanolamine_ethanolamine_phosphohydrolase): H2O + Plasmenylethanolamine = H+ + Phosphoethanolamine + 1-Alkenyl-2-acylglycerol
- ModelSEED rxn31520 (R_Plasmenylethanolamine_ethanolamine_phosphohydrolase; Plasmenylethanolamine ethanolamine phosphohydrolase; R_R07381_m): H2O + Plasmenylethanolamine = H+ + Phosphoethanolamine + 1-Alkenyl-2-acylglycerol
